pyruvate fermentation to butanol II (engineered)

Source: MetaCyc pathway diagram

Processes:
1. 2 acetyl-CoA <=> acetoacetyl-CoA + coenzyme A
   catalysed by: acetoacetyl-CoA thiolase; AtoB (inhibited by acetoacetyl-CoA); acetyl-CoA C-acetyltransferase; cytosolic acetyl-CoA acetyltransferase; PhbA; Erg10; PhaA; acetyl-CoA acetyltransferase; MvaE (inhibited by coenzyme A); BktB; mitochondrial acetyl-CoA acetyltransferase (needs or is activated by Na+ [mitochondrial matrix], K+ [mitochondrial matrix]); Thl (inhibited by iodoacetamide, 5,5'-dithio-bis-2-nitrobenzoate, ATP, coenzyme A, butanoyl-CoA)
2. NADH + H+ + acetoacetyl-CoA => NAD+ + (S)-3-hydroxybutanoyl-CoA
   catalysed by: MdpX; crotonyl-CoA hydratase/(S)-3-hydroxybutyryl-CoA dehydrogenase; Hbd
3. (S)-3-hydroxybutanoyl-CoA <=> H2O + crotonyl-CoA
   catalysed by: crotonyl-CoA hydratase/(S)-3-hydroxybutyryl-CoA dehydrogenase; enoyl-CoA hydratase; Ech; Crt (inhibited by crotonyl-CoA); crotonase
4. H+ + NADH + crotonyl-CoA => NAD+ + butanoyl-CoA
   catalysed by: mitochondrial trans-2-enoyl-CoA reductase [mitochondrion]
5. butanoyl-CoA + H+ + NAD(P)H <=> NAD(P)+ + coenzyme A + butan-1-al
   catalysed by: P0035; AdhE
6. NADH + butan-1-al + H+ <=> butan-1-ol + NAD+
   catalysed by: AdhE; P0035; YLL056C (inhibited by Ni2+, Cu2+, Zn2+); BdhA (needs or is activated by Zn2+) (inhibited by coenzyme A, o-phenanthroline, 4,7-phenanthroline, acetyl-CoA, butanoyl-CoA, ATP, butan-1-ol, (S)-NADHX); BdhB

Identifier: PWY-6883
